ADAT3 (adenosine deaminase, tRNA-specific 3)
Signalling relations curated in SPIKE. Organism: Homo sapiens.

- Upstream: ATM regulates (effect not stated) ADAT3 by phosphorylation [Matsuoka 2007, PMID 17525332]